OptFlux repository model iSO783: Citrate Cycle  TCA
Organism: Shewanella oneidensis MR-1
9 reactions and 16 genes.

- Succinate + Ubiquinone 8 -> Fumarate + Ubiquinol 8 in the cytosol. Succinate Dehydrogenase, encoded by SO1927 and SO1927.1 and SO1928 and SO1929.
- Fumarate + H2O <-> L Malate in the cytosol. fumarase (EC 4.2.1.2), encoded by SO2222.
- L Malate + NAD+ <-> H + Nicotinamide adenine dinucleotide reduced + Oxaloacetate in the cytosol. malate dehydrogenase (EC 1.1.1.37), encoded by SO0770.
- Acetyl CoA + H2O + Oxaloacetate -> Citrate + CoA + H in the cytosol. citrate synthase (EC 4.1.3.7), encoded by SO1926.
- Citrate <-> Isocitrate in the cytosol. aconitase (EC 4.2.1.3), encoded by SO0432 or SO0343.
- Isocitrate + NAD+ -> 2 Oxoglutarate + CO2 + Nicotinamide adenine dinucleotide reduced in the cytosol. isocitrate dehydrogenase NAD (EC 1.1.1.41), encoded by SO1538.
- 2 Oxoglutarate + CoA + NAD+ -> CO2 + Nicotinamide adenine dinucleotide reduced + Succinyl CoA in the cytosol. 2 oxoglutarate dehydrogenase, encoded by SO0426 and SO1930 and SO1931.
- ATP + CoA + Succinate <-> ADP + Phosphate + Succinyl CoA in the cytosol. succinyl CoA synthetase ADP forming (EC 6.2.1.5), encoded by SO1932 and SO1933.
- Isocitrate + NADP+ <-> 2 Oxoglutarate + CO2 + Nicotinamide adenine dinucleotide phosphate reduced in the cytosol. isocitrate dehydrogenase NADP (EC 1.1.1.42), encoded by SO2629.

Genes: SO0432, SO0343, SO0426, SO1930, SO1931, SO1926, SO2222, SO1538, SO2629, SO0770, SO1927, SO1927.1, SO1928, SO1929, SO1932, SO1933